Text mining of the figure suggests these Mus musculus genes: Insr, Irs2, Irs1

Caption: Schematic illustration of mechanisms causing impaired insulin signaling in vascular endothelial and smooth muscle cells. ET-1, angiotensin II, and other factors can be increased by the metabolic milieu and activate PKC. Activated PKC, in turn, can phosphorylate IRS proteins, the p85 subunit of PI3K, and other signaling molecules. In this state, insulin-stimulated activation of the PI3K signaling is inhibited while signaling through the MAPK pathway is preserved or enhanced. Selective insulin resistance in vascular cells cause impaired vasodilation and angiogenesis, reduced antioxidant effects and increased leukocyte adhesion. Abbreviations (see also ): eNOS, endothelial nitric oxide synthase; ET-1, endothelin-1; FFA, free fatty acids; HO-1, heme oxygenase-1; INSR, insulin receptor; IRS, insulin receptor substrate; TNF-α, tumor necrosis factor-α; VCAM-1, vascular cell adhesion molecule-1. Artwork by Leah A. Klein.
Paper: Vascular complications of diabetes: mechanisms of injury and protective factors. Christian Rask-Madsen, et al. Cell Metab. ;17(1):20-33. PMC3546345, F5
Pathway figure: Vascular complications of diabetes: mechanisms of injury and protective factors
